Complex: MeCP2-SIN3A-HDAC complex
Species: Homo sapiens
Database: CORUM
Description: MeCp binds specifically to methylated DNA, thus linking two global mechanisms of gene regulation, DNA methylation and histone deacetylation.
Functions: DNA binding; nucleus; DNA topological change; protein deacetylation; negative regulation of DNA-templated transcription; chromosome organization
Cell line: HeLa cells
Purification: pull down
Reference: PMID 9620804

Subunits (4):
- SIN3A (SIN3 transcription regulator family member A): Paired amphipathic helix protein Sin3a
- HDAC1 (histone deacetylase 1): Histone deacetylase 1
- HDAC2 (histone deacetylase 2): Histone deacetylase 2
- MECP2 (methyl-CpG binding protein 2): Methyl-CpG-binding protein 2
